One subsystem of iSbBS512_1146, a genome-scale metabolic model of Shigella boydii CDC 3083-94: 14 reactions and 25 genes.

1. Alanyl aminopeptidase (cys-gly), EC 3.4.11.2, 3.4.13.18, 3.4.11.23, 3.4.11.1, 3.4.13.-
   Cys Gly + H2O → L-Cysteine + Glycine  (cytosol)
   Genes: pepD or pepN or pepA or pepB
   Rhea 28786, 28785; KEGG R00899; MetaNetX MNXR95828

2. Cysteine Desulfhydrase, EC 4.4.1.28, 4.4.1.8, 4.4.1.1
   L-Cysteine + H2O → Hydrogen sulfide + Ammonium + Pyruvate  (cytosol)
   Genes: tnaA or metC
   Rhea 24932, 24931; KEGG R00782; MetaNetX MNXR96994

3. Cysteine synthase, EC 2.5.1.47, 2.5.1.65
   O-Acetyl-L-serine + Hydrogen sulfide → Acetate + L-Cysteine + H+  (cytosol)
   Genes: cysK or cysM
   Rhea 14829, 14831; KEGG R00897; MetaNetX MNXR97007

4. D-cysteine desulfhydrase, EC 4.4.1.15
   D-Cysteine + H2O → Hydrogen sulfide + Ammonium + Pyruvate  (cytosol)
   Genes: dcyD
   Rhea 11269, 11270; KEGG R01874; MetaNetX MNXR96992

5. L-cysteine sulfinic acid desulfurase, EC 4.1.1.12, 4.4.1.1
   3-Sulfino-L-alanine + 2 H+ → L-Alanine + Sulfur dioxide  (cytosol)
   Genes: csdA
   KEGG R00863; MetaNetX MNXR97008

6. 3-mercaptopyruvate sulfurtransferase, EC 2.8.1.2
   Hydrogen cyanide + Mercaptopyruvate → H+ + Pyruvate + Thiocyanate  (cytosol)
   Genes: sseA
   Rhea 21741, 21740; KEGG R03106; MetaNetX MNXR138585

7. Sulfate adenyltransferase, EC 2.7.7.4
   ATP + GTP + H2O + Sulfate → Adenosine 5'-phosphosulfate + GDP + Phosphate + Diphosphate  (cytosol)
   Genes: cysN and cysD
   MetaNetX MNXR104241

8. Adenylyl-sulfate kinase, EC 2.7.1.25
   Adenosine 5'-phosphosulfate + ATP → ADP + H+ + 3'-Phosphoadenylyl sulfate  (cytosol)
   Genes: cysC
   Rhea 24155, 24152; KEGG R00509; MetaNetX MNXR95159

9. Phosphoadenylyl-sulfate reductase (thioredoxin), EC 1.8.4.8
   3'-Phosphoadenylyl sulfate + Reduced thioredoxin → 2 H+ + Adenosine 3',5'-bisphosphate + Sulfite + Oxidized thioredoxin  (cytosol)
   Genes: (cysH and SbBS512_E2954) or (cysH and trx)
   KEGG R02021; MetaNetX MNXR102376

10. 3',5'-bisphosphate nucleotidase, EC 3.1.3.7, 3.1.3.97
   H2O + Adenosine 3',5'-bisphosphate → AMP + Phosphate  (cytosol)
   Genes: cysQ
   Rhea 10041, 10040; KEGG R00188; MetaNetX MNXR96321

11. Sulfite reductase (NADPH2), EC 1.8.1.2
   5 H+ + 3 NADPH + Sulfite → 3 H2O + Hydrogen sulfide + 3 NADP+  (cytosol)
   Genes: cysI and cysJ
   Rhea 13802, 13803; KEGG R00858; MetaNetX MNXR104650

12. Phosphoadenylyl-sulfate reductase (glutaredoxin), EC 1.8.4.8
   Glutaredoxin (reduced) + 3'-Phosphoadenylyl sulfate → Glutaredoxin (oxidized) + 2 H+ + Adenosine 3',5'-bisphosphate + Sulfite  (cytosol)
   Genes: (cysH and grxA) or (cysH and grxB) or (cysH and SbBS512_E1850) or (cysH and grxC)
   MetaNetX MNXR102377

13. Serine O-acetyltransferase, EC 2.3.1.30
   Acetyl-CoA + L-Serine ⇌ O-Acetyl-L-serine + CoA  (cytosol)
   Genes: cysE
   Rhea 24560, 24563; KEGG R00586; MetaNetX MNXR104275

14. S-sulfo-L-cysteine sulfite lyase
   2 Reduced glutathione + S-Sulfo-L-cysteine → L-Cysteine + Oxidized glutathione + H+ + Sulfite  (cytosol)
   MetaNetX MNXR104299

Genes: cysC, pepD, pepN, pepA, pepB, cysQ, dcyD, tnaA, metC, cysK, cysM, csdA, sseA, cysH, SbBS512_E2954, trx, grxA, grxB, SbBS512_E1850, grxC, cysN, cysD, cysE, cysI, cysJ

Subsystem: Cysteine Metabolism